Pathway figure: ApoM/S1P, Wnt/beta-catenin, and PI3K/AKT/mTOR signaling pathways involved in intestinal barrier damage
Paper: New insights into the intestinal barrier through “gut-organ” axes and a glimpse of the microgravity’s effects on intestinal barrier. Hong-Yun Nie, et al. Front Physiol. 2024;15(NA). PMC11499591, F3
Possible Homo sapiens genes, matched automatically to the figure's text: SPHK1, APOM, CTNNB1, SIRT3, MTOR

Caption: ApoM/S1P, Wnt/beta-catenin, and PI3K/AKT/mTOR signaling pathways involved in intestinal barrier damage. S1P, sphingosine 1-phosphate; S2PR1, sphingosine 2-phosphate receptor 1; SPHK1, sphingosine kinase 1; PV1, plasmalemmal vesicle-associated protein-1
